Possible Homo sapiens genes, matched automatically to the figure's text: KEAP1, MAP1LC3A

Caption: Nef has a protective effect on mitochondria through activation of the p62–Keap1–Nrf2 pathway in cerebral ischaemia. Upon the onset of the ischaemic stroke, the mitochondria were damaged. Nef increased the translocation of Nrf2 to the nucleus through the activation of the p62–Keap1–Nrf2 pathway and further rescued mitochondria.
Paper: Mitochondrial protective effect of neferine through the modulation of nuclear factor erythroid 2‐related factor 2 signalling in ischaemic stroke. Chuanhong Wu, et al. Br J Pharmacol. 2019 Feb;176(3):400-415. PMC6329622, F12
Pathway figure: Nef has a protective effect on mitochondria through activation of the p62–Keap1–Nrf2 pathway in cerebral ischaemia
